Relations of Homo sapiens H3C8 in Comparative Toxicogenomics Database, through Pathway Commons

H3C8 is affected by 17beta-estradiol [PMID 31614463]; 2-palmitoylglycerol [PMID 37199045]; Licochalcone B [PMID 33647349]; N(alpha)-methyl-L-tryptophan [PMID 31054353]; aflatoxin B1 [PMID 27153756]; all-trans-retinoic acid [PMID 7501971, 17185360, 17428788, 17761849, 17851529, 22879880 and 4 more]; aristolochic acid A [PMID 33212167]; benzo[a]pyrene [PMID 20064835, 27901495]; berberine [PMID 27311644]; bisphenol A [PMID 29275510]; cadmium dichloride [PMID 26472689]; chromium(6+) [PMID 27793765]; cisplatin [PMID 27392435]; copper(II) sulfate [PMID 19549813]; doxorubicin [PMID 29803840, 30031762]; menadione [PMID 20044591]; methylisothiazolinone [PMID 31629900]; nickel sulfate [PMID 22714537]; paracetamol [PMID 26690555]; sodium arsenite [PMID 24516582, 34032870]; thimerosal [PMID 16870260]; versicolorin A [PMID 32106047].